Regulated entity: LOX
Type: protein
Organism: Homo sapiens
Identifier: P28300
Protein name: Protein-lysine 6-oxidase

Curated causal relations that act on it:
CCT365623 (hydrochloride) (chemical) down-regulates the activity of LOX by chemical inhibition.
  Evidence (PMID 31070916; Homo sapiens, CACO-2 cell): Further SAR optimization yielded the orally bioavailable LOX inhibitor CCT365623 with good anti-LOX potency, selectivity, pharmacokinetic properties, as well as anti-metastatic efficacy.